Relations of Homo sapiens SMAD1-AS2 in Comparative Toxicogenomics Database, through Pathway Commons

SMAD1-AS2 is affected by rotenone [PMID 29955902].